EC 7.2.2.10: P-type Ca2+ transporter (BRENDA) (part 7 of 7)
Reaction: ATP + H2O + Ca2+[side 1] = ADP + phosphate + Ca2+[side 2]

Pittman, J.K. Managing the manganese molecular mechanisms of manganese transport and homeostasis (2005), New Phytol., 167, 733-742 .
Organisms: Arabidopsis thaliana, Saccharomyces cerevisiae, Saccharomyces cerevisiae ATCC 204508
Protein: ECA1 (P92939) [Arabidopsis thaliana]; PMR1 (P13586) [Saccharomyces cerevisiae, Saccharomyces cerevisiae ATCC 204508]
Natural substrates and products: ATP + H2O + Ca2+[side 1] -> ADP + phosphate + Ca2+[side 2] [Arabidopsis thaliana, Saccharomyces cerevisiae, Saccharomyces cerevisiae ATCC 204508]
Substrates and products: the Arabidopsis thaliana endoplasmic reticulum-localized Ca2+-ATPase, ECA1, with homology to PMR1, can also transport Mn2+. Molecular determinants of the Mn2+ specificity of transport proteins [Arabidopsis thaliana]
Cofactors: ATP [Arabidopsis thaliana, Saccharomyces cerevisiae]
Metals and ions: Mg2+ (required) [Arabidopsis thaliana, Saccharomyces cerevisiae]
Function: malfunction (a T-DNA knockout of ECA1, grown on high-Mn media, displays a strong stress phenotype when compared to wild-type plants. This phenotype includes a significant reduction in fresh weight, dramatic leaf chlorosis, a significant inhibition of leaf expansion and root elongation, and a loss of root hair tip growth. The Arabidopsis IAA-leucine resistant 2 (ilr2) mutant has a slight tolerance to Mn stress. Transport characterization of microsomal membrane vesicles from ilr2 plants demonstrated a significant increase in ATP-dependent Mn2+ transport compared to wild-type plants. ILR2 might act as a regulator of Mn2+ transport, possibly acting on Mn2+ efflux from the cell mediated by either an ATPase or an ABC transporter) [Arabidopsis thaliana]; metabolism (several transporter gene families have been implicated in Mn2+ transport, including cation/H+ antiporters, natural resistance-associated macrophage protein (Nramp) transporters, zinc-regulated transporter/iron-regulated transporter (ZRT/IRT1)-related protein (ZIP) transporters, the cation diffusion facilitator (CDF) transporter family, and P-type ATPases) [Arabidopsis thaliana, Saccharomyces cerevisiae]; a subfamily of P-type ATPases, the P1B-ATPases, catalyse transition metal efflux in many organisms including plants, and are predicted to transport either Zn2+/Cd2+/Pb2+/Co2+ or Cu2+/Ag2+, but there is no evidence that Mn2+ is a substrate for P1B-ATPases from any organism [Arabidopsis thaliana, Saccharomyces cerevisiae]; physiological function (ECA1 is originally identified as Ca2+ transporter, but has subsequently been shown to also transport Mn2+. AtECA1 is an endoplasmic reticulum (ER) Ca2+- and Mn2+-transporting P-type ATPase (see also EC 7.2.2.22). Manganese (Mn) is an essential nutrient in plants. It is of particular importance in photosynthetic organisms where a cluster of Mn atoms is required as the catalytic centre for light-induced water oxidation in photosystem II, and is required as a cofactor for a variety of enzymes, such as the Mn2+-dependent superoxide dismutase (MnSOD). Mn can be particularly toxic to plant growth and a variety of mechanisms exist to overcome such toxicity, including the conversion of the metal to a metabolically inactive compound, such as a Mn2+-chelate complex, or sequestration of the Mn2+ ion or a Mn2+-chelate complex into an internal compartment such as the vacuole. At the cellular level, Mn2+ accumulates predominantly in the vacuole and to some extent in chloroplasts, and can be associated with the cell wall fraction. Mn2+ has a critical role in the water oxidation step of photosynthesis, and the chloroplast is the second-largest sink for Mn2+ in the cell) [Arabidopsis thaliana]; physiological function (PMR1 is a Golgi Ca2+- and Mn2+-transporting P-type ATPase (see also EC 7.2.2.22). Manganese (Mn) is an essential nutrient in plants. It is of particular importance in photosynthetic organisms where a cluster of Mn atoms is required as the catalytic centre for light-induced water oxidation in photosystem II, and is required as a cofactor for a variety of enzymes, such as the Mn2+-dependent superoxide dismutase (MnSOD). Mn can be particularly toxic to plant growth and a variety of mechanisms exist to overcome such toxicity, including the conversion of the metal to a metabolically inactive compound, such as a Mn2+-chelate complex, or sequestration of the Mn2+ ion or a Mn2+-chelate complex into an internal compartment such as the vacuole. At the cellular level, Mn2+ accumulates predominantly in the vacuole and to some extent in chloroplasts, and can be associated with the cell wall fraction) [Saccharomyces cerevisiae]
Localisation: endoplasmic reticulum [Arabidopsis thaliana]; Golgi apparatus [Saccharomyces cerevisiae]
Variants: D100A (site-directed mutagenesis, substitution of Asp100 or Asp136 with Ala in IRT1 eliminates the ability of IRT1 to complement both Fe- and Mn-sensitive yeast mutants, but retains the ability to complement a Zn-sensitive yeast strain) [Saccharomyces cerevisiae]; D136A (site-directed mutagenesis, substitution of Asp100 or Asp136 with Ala in IRT1 eliminates the ability of IRT1 to complement both Fe- and Mn-sensitive yeast mutants, but retains the ability to complement a Zn-sensitive yeast strain) [Saccharomyces cerevisiae]; recombinant ECA1 shows ability to confer tolerance to toxic concentrations of Mn when heterologously expressed in a Mn-sensitive mutant yeast strain. The Arabidopsis IAA-leucine resistant 2 (ilr2) mutant has a slight tolerance to Mn stress. Transport characterization of microsomal membrane vesicles from ilr2 plants demonstrates a significant increase in ATP-dependent Mn2+ transport compared to wild-type plants [Arabidopsis thaliana]; R123I (site-directed mutagenesis, when Arg123 of ShMTP1 is mutated to Ile, the ability to confer Mn tolerance to either yeast or Arabidopsis is completely lost) [Arabidopsis thaliana]
Application: agriculture (the ability to manipulate metal transporters, such as by altering substrate specificity, is an essential step in developing genetically engineered plants that can be used for phytoremediation strategies for specific metals) [Arabidopsis thaliana]; biotechnology (the ability to manipulate metal transporters, such as by altering substrate specificity, is an essential step in developing genetically engineered plants that can be used for phytoremediation strategies for specific metals) [Arabidopsis thaliana]
Names used: AtECA1 [Arabidopsis thaliana]; Mn2+-transporting P-type ATPase [Arabidopsis thaliana, Saccharomyces cerevisiae]; cf. EC 7.2.2.22 [Arabidopsis thaliana, Saccharomyces cerevisiae]; plasma membrane ATPase related 1 [Saccharomyces cerevisiae]; PMR1 [Saccharomyces cerevisiae]

Yu, J.; Feng, W.; Chen, X.; Song, C.; Su, S.; Ge, J.; Tang, Y. Molecular cloning and functional characterization of sarco/endoplasmic reticulum Ca2+-ATPase from Chinese mitten crab (Eriocheir sinensis) (2022), Aquaculture Res., 53, 4676-4688.
Organisms: Eriocheir sinensis
Natural substrates and products: ATP + H2O + Ca2+[side 1] -> ADP + phosphate + Ca2+[side 2]
Function: physiological function (the enzyme catalyzes the active transport of Ca2+ from the cytosol to the lumen of the sarcoplasmic or endoplasmic reticulum. Functional role in calcium homeostasis)
Localisation: endoplasmic reticulum; sarcoplasmic reticulum
Source tissue: eyestalk (highest expression in the muscle, followed by the eyestalks, intestines, hepatopancreas, Y-organs and gills); gill (highest expression in the muscle, followed by the eyestalks, intestines, hepatopancreas, Y-organs and gills); hepatopancreas (highest expression in the muscle, followed by the eyestalks, intestines, hepatopancreas, Y-organs and gills); intestine (highest expression in the muscle, followed by the eyestalks, intestines, hepatopancreas, Y-organs and gills); molting gland (highest expression in the muscle, followed by the eyestalks, intestines, hepatopancreas, Y-organs and gills); muscle (highest expression in the muscle, followed by the eyestalks, intestines, hepatopancreas, Y-organs and gills)
Molecular weight: 109600 Da (calculated from sequence)
Names used: Ca2+-ATPase; SERCA